Organism: Mammalia
Source: CORUM 5.0

Subunits:
1. Arrb2
2. Nfkbia
3. Nos2
4. Rela

Complex: p65-IkappaBalpha-beta-arrestin-iNOS complex